Proposed Hypothetical Model for the Regulation of Melanoma Progression by the miR-425-5p/SCARA5 Axis
TMT proteomics reveals that miR-425-5p promotes proliferation and metastasis of malignant melanoma by inhibiting SCARA5. Qinggan Ni, et al. Cancer Cell Int. 2026;26(NA). PMC13037307, F10

Proposed Hypothetical Model for the Regulation of Melanoma Progression by the miR-425-5p/SCARA5 Axis. This schematic represents a proposed hypothetical model illustrating how miR-425-5p may promote melanoma progression. The direct targeting of SCARA5 by miR-425-5p and the subsequent effects on AKT phosphorylation, EMT, and apoptosis are supported by the findings of this study (indicated by solid lines). Other potential downstream interactions, such as the regulation of the PPAR pathway, are integrated based on our proteomics data and existing literature and represent areas for future investigation (indicated by dashed lines)

Automatic matches of the figure's words to Homo sapiens gene names (unchecked): TNF, TRAF2, EGFR, GRB2, CDH1, CTNNB1, CDH2, ZEB1
